Organism: Homo sapiens
Source: UniProt keyword, keyword

Members (1012):
1. AAK1, AARS1, ABCA2, ABLIM3, ACIN1, ACTA1, ACTA2, ACTB, ACTC1, ACTG1, ACTG2, ADAR, ADCY5, ADCY8, ADGRL1, ADNP, ADRA2A, AHDC1, AHNAK, AJM1, AKAP13, AKAP8, AKAP8L, AKT1S1, ALB, ALDH3B1, ALDH3B2, ALKBH5, ALYREF, AMBRA1, AMPD2, ANKRD17, ANKRD34A, ANO8, API5, ARHGAP21, ARHGAP32, ARHGAP33, ARHGEF10, ARHGEF33, ARHGEF5, ARID1A, ARID1B, ARID3B, ARID5B, ARK2N, ARMC6, ARMT1, ARNT2, ARPP21
2. ARVCF, ASH1L, ASH2L, ASTN1, ASXL2, ATAT1, ATL2, ATN1, ATP5F1A, ATP5MC1, ATP5MC2, ATP5MC3, ATRX, ATXN10, ATXN2, ATXN2L, AVEN, AVL9, BAD, BAG3, BAG4, BCAR3, BCL11A, BCL11B, BCL2L12, BCL2L2, BCL9, BCL9L, BCLAF1, BCR, BEGAIN, BEX2, BMP1, BPTF, BRAF, BROX, BRSK1, BSN, BTBD1, BTF3, BTF3L4, BYSL, C11orf68, C4orf54, C6orf132, C8orf33, CACNA1B, CACNB4, CALM1, CALM2
3. CALM3, CAMKK1, CAP1, CAPRIN1, CARM1, CARMIL2, CASKIN1, CBX2, CCAR2, CCDC117, CCDC120, CCDC6, CCDC85A, CCDC9, CCT4, CCT7, CD79A, CDC42, CDC42BPB, CDC42EP1, CDC42EP4, CDC42EP5, CDKN1C, CDS1, CDYL, CEBPB, CECR2, CENPA, CENPB, CENPE, CENPF, CENPV, CEP41, CFDP1, CGAS, CHD1L, CHD5, CHD7, CHTOP, CIC, CLN3, CMAS, CMSS1, CNBP, CNN3, CNOT11, CNOT4, CNP, COPA, CPEB3
4. CPLX3, CPLX4, CPSF6, CPSF7, CREBBP, CRIP1, CRTC2, CRYBA1, CRYGC, CS, CSNK1D, CSNK1E, CSTF2, CTBP2, CTNND2, CTTN, CTTNBP2, CUL1, CXorf38, CYB5B, DACT3, DAZAP1, DCAF10, DCAF8, DCP1A, DCXR, DDX17, DDX31, DDX3X, DDX3Y, DDX42, DENND11, DENND6A, DERPC, DES, DHRS1, DHX9, DIDO1, DIRAS1, DIRAS2, DIRAS3, DISP2, DLGAP4, DMWD, DNAJA1, DNAJA2, DNAJA3, DNAJA4, DNAJB12, DNAJB2
5. DNAJB6, DNAJC17, DNM1, DNMT1, DNMT3A, DOCK6, DOCK7, DPYSL2, DPYSL5, DSP, DTX2, DVL3, DYNC1LI2, E2F1, EDF1, EED, EEF1A1, EEF1A1P5, EEF1A2, EEF2, EEFSEC, EFNB2, EFNB3, EGFR, EHMT2, EID2, EIF2B5, EIF4G1, EIF4G2, EIF4H, ELAVL1, ELAVL4, ELF2, ELP3, EP300, EPHX1, EPN1, EPN2, EPOP, EPRS1, ERAS, ERCC6, ESR1, ESRP1, ETF1, ETFB, EWSR1, FAM120A, FAM120B, FAM120C
6. FAM168A, FAT3, FBL, FBLL1, FBRS, FBXL16, FBXL4, FBXO41, FBXO7, FEN1, FGF2, FKBP4, FLNC, FMO5, FMR1, FOXC2, FOXK1, FOXK2, FOXO1, FOXO3, FSD1, FUBP1, FUS, FXR1, G3BP1, G3BP2, GAK, GAPDH, GAS2L1, GATA2, GATA4, GATAD2A, GBP1, GBP2, GBP5, GFAP, GFI1B, GHDC, GIGYF2, GLI3, GNG10, GNG11, GNG12, GNG13, GNG2, GNG3, GNG4, GNG5, GNG5B, GNG7
7. GNG8, GNGT1, GNGT2, GOLGA2, GOLGA5, GORASP2, GOT2, GPBP1, GPS2, GPSM1, GRIN2D, GRK1, GRK7, GRM5, GSE1, H1-2, H1-4, H1-5, H2AC1, H2AC12, H2AC14, H2AC15, H2AC18, H2AC20, H2AC21, H2AC25, H2AC4, H2AC6, H2AC7, H2AJ, H2AZ1, H2BC1, H2BC11, H2BC12, H2BC12L, H2BC13, H2BC14, H2BC15, H2BC17, H2BC18, H2BC19P, H2BC20P, H2BC21, H2BC26, H2BC3, H2BC5, H2BC7, H2BC9, H2BK1, H3-3A
8. H3-4, H3-5, H3-7, H3C11, H3C15, H3Y1, H3Y2, H4C4, HABP4, HADHA, HCFC1, HCN2, HDAC1, HDAC6, HELZ, HIC1, HLTF, HMCN2, HMGA1, HNRNPA0, HNRNPA1, HNRNPA1L2, HNRNPA2B1, HNRNPA3, HNRNPAB, HNRNPD, HNRNPDL, HNRNPH1, HNRNPH2, HNRNPH3, HNRNPK, HNRNPL, HNRNPM, HNRNPU, HNRNPUL1, HNRNPUL2, HOXA9, HRAS, HRNR, HROB, HSP90AB1, HSPA1A, HSPA1B, HSPA2, HSPA4, HSPA5, HSPA6, HSPA8, HSPA9, HSPB1
9. HSPB8, HUWE1, IFT172, IFT74, IGF2R, IGSF11, IGSF9B, ILDR2, ILF2, ILF3, IMPDH1, ING5, INPP5B, INPP5E, INPP5J, IQSEC2, IRF2BP1, IRS2, ITPKA, KANK2, KCNAB2, KCNC3, KCNH2, KCTD8, KDM6A, KHDRBS1, KHDRBS2, KHSRP, KIF1C, KIF5B, KIN, KLF1, KLF12, KLHDC10, KLHL31, KMT2A, KMT2C, KMT2D, KNOP1, KRAS, KRT1, KRT13, KRT18, KRT19, KRT2, KRT3, KRT4, KRT7, KRT76, KRT77
10. KRT8, LAD1, LARP1, LARP4, LARP4B, LASP1, LCOR, LDB3, LMNA, LMNB1, LMNB2, LMTK3, LRRC7, LSM11, LSM14A, LSM14B, MACROH2A1, MAP2K4, MAP3K10, MAP3K5, MAPK15, MAPT, MAST2, MATN3, MAVS, MBP, MCM3AP, MCRIP2, MDC1, MDH1, MECP2, MED12, MED15, MED25, MED27, MEPCE, METTL18, MGA, MIA3, MICU1, MIDEAS, MINK1, MPDZ, MPLKIP, MRAS, MRE11, MRPL4, MRPL58, MSI2, MTCH1
11. MTMR14, MTO1, MTRF1, MTRF1L, MTRFR, MYBPC3, MYBPHL, MYEF2, MYH1, MYH10, MYH11, MYH13, MYH15, MYH2, MYH3, MYH4, MYH6, MYH7, MYH8, MYH9, MYL1, MYL11, MYL2, MYL3, MYL4, MYO1C, MYOD1, MYOT, MYOZ2, NAP1L1, NAV1, NCBP2, NCDN, NCL, NCOA1, NCOA2, NCOA3, NCOA6, NCOR2, NDUFB3, NDUFS2, NDUFV1, NEBL, NECAB2, NECAP1, NEFL, NEFM, NEK4, NFATC2IP, NFIA
12. NFIB, NFIC, NFIX, NHSL3, NID2, NIFK, NKX6-1, NOL11, NOLC1, NONO, NOP56, NOTCH3, NPM3, NPRL2, NR0B2, NR1H4, NR3C1, NRAS, NRGN, NUDT21, NUFIP2, NUP107, NUP133, NUTM1, NXF1, NYAP2, ODAD2, OFCC1, ORC4, OSBPL10, OSR1, OTUD7A, PABIR2, PABPC1, PABPC3, PABPC4, PABPN1, PAIP1, PAK4, PALM, PALM3, PARP4, PATL1, PCF11, PCNA, PDAP1, PDCD6IP, PDE6A, PDE6C, PDIA3
13. PDLIM7, PEG10, PEX19, PEX6, PHF24, PHF3, PHLDB1, PIP5K1C, PITPNM1, PITPNM2, PIWIL1, PIWIL2, PIWIL4, PKD2, PKM, PKP2, PKP3, PKP4, PLA2G4C, PLEC, PLEKHD1, PLEKHG3, PLEKHH3, PNN, POLB, POLD1, POLDIP3, POLR2A, POLR2B, POLR3D, POTEKP, PPIL3, PPM1G, PPM1H, PPME1, PPP1R10, PPP1R13B, PPP1R13L, PPP1R14C, PPP1R16A, PPP1R16B, PPP2CA, PPP2CB, PPP4C, PRDM9, PRICKLE1, PRICKLE2, PRKAR1B, PRMT2, PRMT6
14. PRMT7, PRMT8, PROSER2, PRPF40A, PRPF8, PRR18, PRRC2A, PRRC2C, PRRT2, PRRT3, PSMF1, PSPC1, PTGIR, PTP4A1, PTP4A2, PTP4A3, PTPN23, PUM1, PUM2, PURB, QKI, R3HDM1, RAB11A, RAB11B, RAB13, RAB14, RAB15, RAB18, RAB19, RAB1B, RAB21, RAB23, RAB25, RAB27A, RAB27B, RAB28, RAB30, RAB33A, RAB33B, RAB37, RAB39A, RAB39B, RAB3A, RAB3B, RAB3C, RAB3D, RAB40A, RAB43, RAB4A, RAB4B
15. RAB6A, RAB6B, RAB7A, RAB8A, RAB8B, RAC1, RAC2, RAC3, RAF1, RALA, RALB, RAMAC, RAMACL, RANBP2, RAP1A, RAP1B, RAP2A, RAP2B, RAP2C, RARG, RASD1, RASD2, RASIP1, RASL10A, RASL10B, RASSF1, RB1, RBFOX1, RBFOX2, RBFOX3, RBM10, RBM15, RBM27, RBM3, RBM33, RBM42, RBM47, RBM7, RBMX, RBP1, RBP4, RCC1, RCOR2, RCOR3, RELA, RELB, REXO1, RFLNA, RGS12, RGS3
16. RHEB, RHEBL1, RHOA, RHOB, RHOC, RHOD, RHOF, RHOG, RHOH, RHOJ, RHOQ, RIN1, RND1, RND2, RND3, RNF123, RNF187, ROR2, RORA, RPGR, RPH3A, RPIA, RPL23A, RPL29, RPL3, RPL36AL, RPL4, RPRD2, RPS10, RPS11, RPS19, RPS29, RPS3, RRAD, RRAS, RRAS2, RRP1, RRP9, RSRP1, RTKN, RTL8C, RUNDC3B, RUNX1, RUNX2, RXRB, S100A9, SAA1, SAFB, SAFB2, SAMD4A
17. SAMD4B, SAMM50, SAP130, SART3, SBF1, SCAF11, SCAF8, SCAP, SCN5A, SEMA6B, SEMA7A, SEPTIN5, SERBP1, SET, SETD6, SETDB1, SETMAR, SF1, SF3B2, SFPQ, SH2B1, SHANK1, SHANK3, SIK3, SIPA1L1, SIRT1, SIRT7, SLAIN1, SLAIN2, SLC25A13, SLC25A3, SLC25A4, SLC25A5, SLC25A6, SLC39A5, SLC39A7, SLC4A2, SLC4A3, SLTM, SMAD6, SMARCC1, SMARCD1, SMARCD2, SMARCE1, SMG6, SMG8, SNAP91, SNF8, SNRK, SNRNP40
18. SNRPA, SNRPB, SNRPD1, SNRPD3, SNRPN, SNX15, SNX3, SON, SOS2, SOX2, SPEG, SPEN, SPRED1, SPRED3, SRCIN1, SRGAP2, SRRM2, SRRT, SRSF1, SRXN1, SSBP3, STARD8, STAT1, STAU1, STK11, STMN1, STRBP, STXBP5L, SUPT5H, SVIL, SYN1, SYNCRIP, SYNJ1, SYNM, SYNPO2L, SYT3, TAB2, TAB3, TAF10, TAF15, TAF4, TAF6, TAF6L, TAGLN, TAGLN2, TAMALIN, TANC2, TARDBP, TBC1D10B, TBC1D4
19. TBK1, TCERG1, TCF20, TCF3, TERF2, TESK1, TET2, TF, TFE3, TFG, TGFB3, THRAP3, TLL2, TMC6, TMCC2, TMED10, TMPO, TMT1A, TNFRSF10A, TNIP1, TNK2, TNKS1BP1, TNRC6C, TNS2, TOMM70, TONSL, TOX4, TP53, TP53BP1, TPD52L1, TPI1, TPR, TRA2A, TRA2B, TRIM24, TRIM33, TRIM47, TRIOBP, TRIP6, TSEN54, TUBA1A, TUBA1B, TUBA1C, TUBA3C, TUBA3D, TUBA3E, TUBA4A, TUBB, TUBB2A, TUBB2B
20. TULP4, TUT4, TXLNG, TXNRD3, U2AF1, UBA52, UBAP2, UBAP2L, UBE2M, UBL3, UBOX5, UFL1, UPF1, UPF3B, USP32, USP43, USP54, UTP3, VCF1, VCP, VIRMA, VPS11, VPS13C, VPS37B, VTI1B, WASF1, WASL, WBP11, WDR13, WDR33, WDR74, WIPF1, WIPF2, WIPF3, WIZ, WNK2, XRCC6, XRN2, YBX3, YKT6, YLPM1, ZBTB10, ZC3H10, ZC3H4, ZDHHC5, ZDHHC8, ZFAND2B, ZFP30, ZMIZ2, ZNF326
21. ZNF451, ZNF462, ZNF503, ZNF511, ZNF574, ZNF579, ZNF638, ZNF687, ZNF703, ZRANB3, ZSCAN10, ZYX

Category: Methylation